CAT8 regulon (part 2 of 2)
Saccharomyces cerevisiae S288c, YEASTRACT+

Systematic name: YMR280C
Product: DNA-binding transcription factor CAT8
Targets: 3354 genes: 176 with DNA binding evidence, 3311 with expression evidence, 133 with both
Sign: positive means that the factor raises the gene's expression

ACH1, LAA2, RCR1, UGA2, CHS3, SCO2, CHS2, FIG1, QDR3, GIP1, FMP23, REG2, YBR053C, MRX18, TIP1, ALG14, YBR071W, ECM8, SLM4, TEC1, YBR085C-A, SIP4, ARG3, IML2, PRY3,
YJL070C, MPM1, IKS1, UBX6, SDH9, LOH1, IRC18, SNX4, YAR009C, YAL067W-A, YBR200W-A, YBR221W-A, COQ21, YCL012C, YDR003W-A, YDR034C-D, YDR098C-B, YDR098C-A, YDR210C-C, YDR261C-C, YDR316W-B, YDR316W-A, YDR365W-B, YDR365W-A, YER160C,
IMP21, YER138C, ITS2-1, YGR161C-D, YGR027W-B, RUF5-2, YHL009W-B, YHR007C-A, RDN5-6, YJR027W, DPI8, YJL113W, YLR157C-B, YLR157C-C, YLR035C-A, YLR154C-H, YLR157C-A, YLR227W-B, YLR227W-A, YLR256W-A, YLR285C-A, DPA10, YLR342W-A, YML039W, YMR045C,
GIP2, YMR175W-A, YMR315W-A, YNL284C-B, YNL054W-A, YOL103W-B, YOL164W-A, MIP6, MCO10, YOR142W-B, YOR343W-B, YRF1-8, YPL257W-B, YPR158C-D, YPR137C-B, YPR137C-A, YPR158W-A, YAL063C-A, MNC1, SNR30, SNR37, SNR42, YBR012W-B, YDR210C-D, YDR210W-B,
YDR261C-D, YDR261W-B, YGR161W-B, YGR161W-C, YJR029W, YLR159C-A, YLR410W-B, YNL054W-B, YOR034C-A, YOR192C-B, YPR158W-B, MIN6, YBL100W-B, YLR157W-D, ICR1, PWR1, WIP1, FMP49, RDN5-1, MIN7, YCL048W-A, YDL007C-A, CMI8, YNCL0039W, RUF5-1,
RDN5-2, YHR054C-B, YHR052C-B, YMR008C-A

RNA-seq analysis - WT vs TF Deletion (indirect evidence; PMID 37643155). Strain MEP. Condition: YPGal,24h: Cells were grown in YP + 2% galactose (YPGal) at 30°C, 200 rpm and mother cells were harvested 24h after estradiol addition (added at 3h post-inoculation). Genes positively regulated (324):
SEO1, VID24, RAD16, YSW1, SSE2, DUR12, PYC2, TDP1, OM14, VVS1, RIB5, CHA1, YCL042W, SRO9, HIS4, AGP1, SRD1, TVS1, ATG15, HXT15, OST4, GDH2, RTN2, GGC1, INH1,
UGA3, NDE2, YDL057W, GPD1, GCV1, MRH1, TPI1, PST1, TGL2, FMP16, KGD2, HOM2, SDH4, ADR1, COX20, RTN1, TIM11, YDR344C, EAF1, SDH6, PDR15, SSN2, YRF1-1, AFG1, YEF1,
HYP2, MTC7, GTT3, YAT2, HOM3, HIS1, GPP2, ICL1, ARG56, ALD5, DOT6, MET6, YER158C, TMT1, SNZ3, THI5, AQY3, AGX1, GAT1, HSP12, BNA6, YPS5, HXK2, MIG2, SIP2,
KEX1, ARI1, AMS1, MET13, GPG1, YGR067C, PDC6, TPO2, YGR201C, LSC2, RIE1, GND2, TNA1, SCW4, WSC4, RIM4, GPA1, SOD2, TDA3, ARG4, RTC3, HXT4, HXT1, HXT5, OM45,
KGD1, HIS5, SGA1, MMF1, PCL7, BAR1, YIL014C-A, EST3, DAL1, DAL2, LYS1, ACO2, URA2, GSM1, TDH2, MNN14, BNA2, SFC1, SRY1, JEN1, URA1, STE3, PIR3, SDH1, APE1,
CWP2, MDH1, OSI1, FBA1, MAE1, ATP7, DAL80, GAP1, CCP1, MET1, YKR075C, PCK1, SDH2, ISA1, AAT2, AFB1, AHP1, CCW12, RRN5, ASP3-1, ASP3-2, UPS2, IDP2, TFS1, MMR1,
RSO55, MET17, CDA1, ATG33, FBP1, URA4, MSC1, NDI1, CAT2, MIX17, MCM1, ARG7, SRT1, SHH3, GAT2, LDO45, ALD2, PAI3, GCV2, YHM2, ADG3, GAD1, HOR7, CAT8, ERR3,
SNO2, SNZ2, THI12, GOR1, YGP1, MLS1, TOM7, AQR1, POR1, COX5A, BOP3, YNL040W, YNL034W, YNL018C, CPR8, AGA1, LYS9, BIO5, HPF1, NOP8, RIB4, GAS4, MDH2, MDY2, ARG1,
DDR2, LDS2, RPP2A, CYT1, NRT1, ECM3, HIS3, STE4, ODC2, YOR302W, COT1, TEA1, YOR343C, PUT4, GDH1, FDH1, ERR1, FUM1, FMP40, YIG1, MF(ALPHA)1, CUP9, TBF1, CAR1, LEE1,
CAM1, SVL3, SKS1, ATH1, YPR063C, TKL1, TMH18, MEP3, ASN1, NCE102, SUE1, QCR2, COX1, AI1, AI2, AI3, AI4, AI5_ALPHA, AI5_BETA, HED1, OLI1, SCEI, Q0255, COX3, GDH3,
BDH1, GCV3, YAT1, SWH1, ECM21, ATP1, PRX1, MOH1, RRT1, ECM13, FUI1, YBL029W, ACH1, QDR3, GIP1, YRO2, YBR085C-A, SIP4, PRY3, COA3, TDH1, SDH9, IRC18, YAR009C, YBR200W-A,
COQ21, YDR034C-D, YDR098C-B, YDR098C-A, YDR210C-C, YDR261C-C, YDR316W-B, YDR316W-A, YDR365W-B, YDR365W-A, YDR524C-B, YER160C, YER053C-A, YER138C, YGR027W-B, YJR027W, YLR157C-B, YLR157C-A, YLR227W-B, YLR227W-A, YLR256W-A, DPA10, YML039W, YMR045C, YMR175W-A,
MIN3, YNL284C-B, MIP6, YOR142W-B, YOR343W-B, YPR158C-D, YPR137C-B, YPR158W-A, 21S_RRNa, SNR73, YBR012W-B, YDR210C-D, YDR210W-B, YDR261C-D, YGR161W-A, YGR161W-B, YHR214C-B, YJR029W, YLR410W-B, YOR192C-B, YPR158W-B, YNCO0019W, RNA170, DPM2

RNA-seq analysis - WT vs TF Deletion (indirect evidence; PMID 37643155). Strain MEP. Condition: YPGal,log: Cells were grown in YP + 2% galactose (YPGal) at 30°C, 200 rpm and harvested at log phase as a young control. Genes positively regulated (240):
SEO1, MRPL36, YSY6, POP7, NTC20, PYC2, DAD3, MRPL27, CTP1, CHA1, AGP1, YCL001W-B, MAK31, TAH1, HO, GDH2, NOP6, NHP2, RPL35A, PAR32, NOP14, YDL085C-A, RPL31A, MRP10, GCV1,
MRH1, RPC11, RRP8, SSS1, RRP1, RUB1, CSN9, SPC19, HTB1, LYS4, SWM1, YDR274C, PMP3, MHR1, MRPL35, HXT7, HXT6, GUK1, CWC21, SOM1, AFG1, PAU2, TIM9, YAT2, CHZ1,
PHM8, KRE29, TRP2, LSM5, SPT15, BUR6, YER188W, SNZ3, SMX2, HSP12, LOC1, YFR035C, HXK2, BOL2, KEX1, RPS26A, STR3, ARI1, GPG1, MLC1, CGR1, FMP48, MRPL25, TOM20, ENP2,
RPL24B, MRPS35, LSC2, PXR1, ARD1, VMA22, SSZ1, NOP10, LRP1, FUR1, RPC10, CRP1, RIX1, TPM2, HIS5, LYS12, MAM33, MMF1, PCL7, SNL1, BAR1, YIL014C-A, DAL2, LYS1, ACO2,
ELO1, GON7, PFD1, RPS21B, URA2, PAM16, MRPL49, MET3, LSM8, YAE1, BNA2, TIM8, MET5, URA1, MTR2, STE3, LTV1, CWP2, CWP1, YKL069W, ASK1, MAE1, MET14, PCK1, COX17,
PAM18, AAT2, RNH203, YLR162W, BNA5, TMA7, RPS30A, MET17, CWC24, RPS25B, RPL26A, ORM2, YLR363W-A, FBP1, RPS29A, INA1, URA4, RPL6B, UTP14, CGI121, ARG7, ECM16, GCV2, YHM2, CAT8,
SNZ2, CRS1, SUI1, GIM3, RPC19, YAF9, RPC34, TRM112, LYS9, NOP8, RIB4, CDC33, MDH2, ZEO1, WRS1, RPB11, VPS21, TMA46, ECM3, RPS28A, LCB4, MPC54, ODC2, RPB8, RPL33B,
CAF20, RDL2, UAF30, SNC2, RPA190, GDH1, RPL36B, YAR1, LEA1, MF(ALPHA)1, CUP9, PRM4, CAR1, ALD6, MNN9, RRP12, NHP6A, TKL1, YPR099C, MEP3, TIF3, MET16, SMX3, AI2, AI3,
OLI1, BOL1, GCV3, YAT1, YBL071C, CMC2, FUI1, YBL028C, UTP20, HTB2, ECM15, GRX7, MTR4, AIM22, IRC18, MHF2, RDN18-2, RDN25-2, YDR098C-A, YDR210C-C, YDR261C-C, YDR316W-B, YER160C, RDN5-6, RDN37-2,
LYS21, YLR154C-H, YLR154C-G, RRT15, MIP6, LSR1, 21S_RRNa, SNR3, SNR31, YDR261C-D, YDR524W-C, RDN5-1, YER145C-A, RDN5-2, RDN5-3

RNA-seq analysis - WT vs TF Deletion (indirect evidence; PMID 37643155). Strain MEP. Condition: YPD,48h: Cells were grown in YP + 2% glucose (YPD) at 30°C, 200 rpm and mother cells were harvested 48h after estradiol addition (added at 2h post-inoculation). Genes negatively regulated (1380):
PHO3, PHO5, YMC2, SND3, CYC8, TEF2, GRS1, VMA2, OPY1, SHE3, BMT2, MAK5, SUP45, MRPS9, RPB5, CNS1, IFA38, ARL1, SEC66, SWD3, RPS6B, GDT1, RPS9B, RPL21A, RIM2,
MSI1, PGI1, TAF5, PDB1, MCX1, DAD3, AAG1, GPX2, ISW1, ENP1, ARO4, DUT1, TAE1, SHM1, TSC10, REI1, SLM6, EFM2, CHK1, SSH1, APE3, CHA1, KRR1, SPB1, APA1,
SRO9, GFD2, RRP7, RNQ1, GBP2, SGF29, YCL002C, RER1, YCP4, PGK1, PMP1, FEN2, RIM1, RPS14A, SNT1, ELO2, RRP43, PWP2, RSA4, LRG1, PHO13, SSB1, HO, GCS1, SHR3,
NHP2, HEM3, ACK1, MRPL11, TRM8, GGC1, SEC31, ARF1, RPL35A, RBS1, VMA1, RPL41A, NRP1, FAP7, SAS10, RPC53, NOP14, COP1, CCT4, BPL1, RPL35B, RPL41B, RPP1B, YDL129W, CDC48,
UBP1, EXP1, NUP84, TRM3, POL3, PMT1, SRP14, ASM4, SUB2, RPS16B, RPL13A, RPP1A, RPL31A, BRE1, UBC9, SYO1, RPS29B, TSR1, PSA1, SLC1, LHP1, NAT1, PRM7, BSC1, DBP10,
PRP9, TSC13, NOP1, MCD1, YRB1, SOK1, RPL4B, KCS1, FAL1, SES1, RPS11A, MRH1, EHD3, KRS1, HEM13, HEM12, TPI1, MAK21, RPS13, IPT1, PPH3, RRP8, RRP1, RLI1, DNF2,
MSH6, ARX1, FOB1, ALT2, MRX14, MRPL1, TMA64, VBA4, TRM1, SAC6, HPR1, SAN1, MKC7, TAF12, GIR2, RPA14, SAC3, ACL4, TRM82, SEC5, SEC7, SUP35, HMO1, ATC1, CCT6,
SLY1, RVB1, MSS116, SPC19, EBS1, MSS4, YDR209C, GCD6, TCP1, UPC2, RAD9, HTB1, HTA1, ADK1, RTN1, PRP42, MRPL7, SEC26, MNN10, HEL2, CIA1, PMP3, RRP45, PHM6, SRP101,
BFR2, PRO1, CFT1, GPI11, RSC3, TFB1, SSF2, ASP1, UTP4, YSP2, GPI8, RQC1, SWR1, YDR341C, SVF1, MRP1, TRR1, BCP1, CDC40, KEI1, YPR1, RPP2B, ATO3, EFT2, SXM1,
UTP5, HPT1, RPB7, RRP17, SYF1, RPL12B, TIF35, CYM1, NPL3, DOT1, RPS17B, ADA2, UTP6, RPS18A, YHP1, GUK1, RMT2, RPL27B, SNF1, KRE2, IZH1, PUF6, RPL37B, SAM2, GNP1,
YDR514C, HLR1, CAB1, POL5, RPL12A, MAK10, VMA8, TCA17, GLY1, GDA1, UTR2, RAD23, HYP2, MTC7, SPF1, VMA3, SNU13, GEA2, URA3, TIM9, EAF5, PMP2, GTT3, EDC3, MIT1,
MNN1, NOP16, PMI40, NUG1, TMA20, NTF2, BIM1, SRB4, PRO3, GCD11, CHO1, GAL83, ARB1, SAH1, CAJ1, TPA1, HIS1, FCY2, RPL34A, THO1, VHR2, RNR1, VTC1, RPS24A, PTP3,
UTP7, SBH1, PRS2, RPS8B, NUP157, GLE2, KAP123, TMN3, BOI2, RPL23B, SCS2, GLO3, YCK3, NSA2, LCP5, RPS26B, GLC7, FTR1, LSM5, SPT15, UBP3, MYG1, COG3, CHD1, PAB1,
RAD3, BRR2, GRX4, BMH1, PDA1, SEC53, TUB2, HAC1, BUD27, FRS2, CDC4, SEC4, VTC2, SPB4, DEG1, NIC96, SAD1, YFR006W, GCN20, MIC19, RPL2A, RPL29, RSC8, IRC5, DUG1,
RET2, IRC7, ZRT1, RAI1, GUS1, RTF1, KAP114, CSE1, MTO1, ADE57, TAN1, VRG4, SKI8, SPT16, MCM6, GCN1, RPS26A, XRN1, NUP49, ROK1, SUA5, CDC43, ARO2, RPL9A, FLC3,
SEC27, RPL1B, RSM23, RPS2, PRP43, SNF4, TAF6, NSA1, RMD9, ARC1, RPL28, YGK1, LSG1, SRM1, NUP145, GUP1, DBP3, HNM1, RPL7A, RPB9, MNP1, OLE1, ERV14, RPT6, DST1,
HEM2, YGL039W, RPL24A, RPL30, CGR1, CKB1, KAP122, PUF4, PMA1, EFM5, PEX31, YGR017W, YGR018C, VMA7, RPS25A, RPL26B, YGR035C, FMP48, YGR054W, ERG25, ADE6, SPT4, ENV11, SMD1, PRP38,
MRPL25, YGR079W, SLX9, TOM20, GCD2, RPL11B, PIL1, UTP22, DRN1, VAS1, NOP7, VMA21, VOA1, CLB1, SPT6, RPS23A, NUP57, PPT1, ASN2, UTP8, ENP2, NAT2, RPL24B, CCM1, CYS4,
CHO2, MTR3, NSR1, TIF4631, RBG2, ERG1, TYS1, HGH1, HIP1, TDH3, SKI6, YPP1, ELP2, TDA10, SER2, TRX2, YGR210C, ZPR1, RPS0A, PHO81, YHB1, PFK1, SDA1, APL6, MES1,
YGR266W, EFG1, RNH70, SCW4, ZUO1, EFM1, SBP1, RPL8A, WSC4, NPR3, RPS20, OTU2, PRS3, YAP3, STE20, MRP4, LAG1, RPL14B, TCD1, TIM10, RPL27A, ARD1, DED81, YHR020W, RPS27B,
MAS2, THR1, VMA16, RPN1, RRM3, ERC1, BRL1, MSC7, VMA10, SRB2, INM1, FSH1, CIC1, RPP1, SSZ1, RRP3, SSF1, DYS1, RRP4, TRM5, ERG7, NOP10, LRP1, SAM35, IPI1,
RPF1, GAR1, HXT1, SFB3, SBE22, CDC12, GGA2, TOM71, MSH1, LSM12, FUR1, NSG1, SPL2, ARO9, RPL42B, RPC10, DCD1, MRPL6, IMP3, RTT107, MPC2, PRP8, DBP8, NMD3, ENO2,
EGD2, UTP9, RIX1, RPS4B, PHO12, MLP2, RPL40A, CCT2, TMA108, RPL16A, FKH1, ASG1, MET18, RRT14, STH1, RHO3, HPM1, SEC24, SHQ1, DPH1, BMT5, UTP25, KTR7, AIR1, THS1,
SER33, MAM33, RPS24B, EFM4, GPP1, RPL34B, MMF1, NOT3, CKA1, TIM44, RPB3, HIS6, FAF1, RPL2B, SNL1, TIR3, FAA3, PAN1, PRI1, DSN1, SQT1, DAL81, YVH1, REE1, OPT1,
CBP1, NUC1, RCY1, PHO90, UBP12, YJL193W, RPS22A, RPL39, MNN5, MNN11, RPL17B, SWI3, SET2, ERG20, SSY5, RPA34, TIM17, TIF2, RPS21B, GCD14, LSM1, ALB1, PHO86, CCT7, GZF3,
UTP10, PAM16, GSH1, SAP185, MRPL49, CCT3, VTC4, RPC17, NOP9, CCT8, OST1, MPP10, MRX12, SUI2, TDH2, SPC1, YJR015W, ILV3, MDE1, GEA1, CPR7, URB2, NUP85, SSC1, CBF1,
RPA12, CCT5, HAM1, LIA1, RPL43B, RSM26, SOD1, ADO1, ILM1, RPS5, YJR124C, NMD5, TIM8, HOM6, PMT4, RPS4A, YRA2, SAC1, UBA1, LOS1, ACP1, DPH2, SPE1, FAS1, PRS1,
RPL17A, SNU114, EBP2, MRPL38, MCD4, PIR1, RPS27A, RSM22, GPM1, RPC25, LTV1, CMC1, PMU1, PGM1, APN1, ABF1, AAT1, UTP11, CWP2, CWP1, TEF4, VMA5, DHR2, PSG1, NUP100,
FBA1, TOA2, NUP120, TMA19, DEF1, ANR2, MMO1, PHD1, YKL033W-A, IXR1, PAN3, URA6, MAK11, RAM2, SWD2, URB1, MRT4, RPL14A, VPS1, MRPL13, RSC4, TOF2, DBP7, GCN3, SAP190,
CAF4, UTH1, TRM2, RPS21A, TIF1, UTP30, TRZ1, RPF2, NUP133, MRPL20, PRP16, SRP40, PTR2, RPL40B, MLP1, BAS1, YBT1, RPL8B, ENT4, PRP19, GRC3, RIX7, SSA2, SPA2, DPS1,
EMC6, PUF3, SOF1, DRS1, NOC3, CMS1, PAM18, RLP24, MEU1, IZH3, RPL15A, RSC58, TRX1, PDC1, RPS0B, SPT8, FRS1, RPL22A, BMT6, PET309, MEF1, RGR1, RFU1, RPL10, EMP70,
KIN2, REA1, CCW12, YLR112W, DIP2, ZRT2, SLS1, SPE4, STM1, RPS31, CBF5, SAM1, RPL37A, EMG1, PWP1, NOP56, FRE1, RSA3, UTP13, THI7, YEF3, RPS28B, DBP9, NNT1, YLR287C,
GSP1, RPL38, NMA1, RPS25B, SGD1, RPP0, RPL26A, RSC2, YLR363W-A, RPS22B, ELO3, IKI3, RPS29A, AFG2, DUS3, DUS4, RPL31B, UTP21, INA1, IMD3, TSR2, RPS1A, RPL6B, FPR4, RSC9,
ERG13, PGA3, PHO84, VAN1, DAT1, BUL2, URA5, SEC65, NUP188, VPS9, YML096W, GIM5, UTP14, ALO1, YML082W, TDA9, DUS1, RPL6A, TCB3, ORC1, RPS1B, NTE1, IMD4, SUR7, GSF2,
PRP39, AMD1, NDC1, TSA1, RPS18B, RPS17A, NSE5, APT1, UNG1, OST6, YML018C, TRM9, SPT5, ERG6, GIS4, YPT7, PLB2, CLU1, SOK2, MRPL3, ARP9, MSN2, CCS1, IOC4, ERB1,
RNA14, SEC14, NAM7, ADH3, NPL6, UTP15, ILV2, MYO5, ASC1, RPL15B, STO1, DLT1, ECM16, POM152, DPI35, RRB1, RPL13B, RPS16A, TIF34, NUP53, AIM36, MRPS8, HLJ1, SSO2, HSC82,
RPL36A, ICY1, TOM40, PFK2, YMR209C, EFR3, GAS3, GUA1, UBP8, MTF1, RRP5, RPS10B, RNA1, BCH1, RNT1, RPL20A, ZRC1, FAA4, RKR1, TRM732, TIF11, RSN1, PPA2, FCP1, NGL2,
DSS1, HSH155, HAS1, GOT1, ADE4, GAS1, PSE1, NIP1, UPA2, ELP6, ADH6, FET4, EGT2, LEM3, EMW1, MCK1, RPS19B, RPL18B, TOS6, TRF5, PUS4, SEC21, BOR1, TOF1, LYP1,
POL2, FOL1, GIS2, MRPL17, RPA49, CRS1, SUI1, PDR16, POP1, ADE12, PPN2, RAP1, SSB2, RTT106, PSY2, WHI3, SRP1, KAR1, UBP10, MRPL19, IPI3, PBR1, RPS3, MRPL22, NOP13,
PSD1, RIA1, RPL42A, YCK2, GIM3, INN1, RPC31, AAH1, NAM9, KRE33, TOM22, NAF1, TOM70, NCS2, RPC19, DBP2, NOP15, YNL108C, POL1, OCA1, RAS2, RPS7B, TCB2, MKT1, END3,
IMP4, LAT1, RPL16B, RPL9B, YDJ1, GCD10, NOP2, ALG11, SLM2, YIP3, HHT2, HHF2, FAP1, RCM1, HDA1, PUB1, PYP1, MRP7, HRB1, RLP7, DOM34, RPC34, NRM1, URK1, ACC1,
TIM23, YNR021W, MRPL50, SEC12, ABZ1, DBP6, COQ2, MVD1, TRM112, BRE5, NOG2, ESF2, YNR061C, GRE2, DCP1, CTR9, PPM2, CDC33, ALR1, RPL25, TRM11, HRP1, RPS19A, RPL18A, PAP2,
ITR2, SDD3, WRS1, RFC4, TRM10, YPQ1, ADH1, REX4, BRX1, MDM20, HST1, PRS5, YOL057W, GPM3, SPE2, GSH2, NOP12, RPS15, RPP2A, TSR4, DIS3, HTZ1, RCL1, SIN3, IZH2,
RRP6, UTP23, TSR3, AUS1, SFM1, HIR2, CKB2, WHI2, TOM6, DBP5, STD1, RAT1, ETT1, NOB1, CKA2, RPL3, ALG8, TMA46, RKI1, RPS7A, NUP1, KTR1, RAS1, RGS2, LEU9,
RPO31, RTC5, RIO1, EFT1, SFL1, THI80, PNO1, MRPL23, RPB2, PDR5, PET123, SME1, MTR10, GET4, SEY1, RPS28A, GLN4, RPS30B, TUF1, MCA1, BFR1, DED1, NOC2, RET1, NPT1,
RPB10, RFC1, RPB8, MGE1, KIN4, RPL33B, ABP140, MET7, PUS7, TUM1, TMA16, NAT5, SEC63, GCD1, VPH1, YTM1, CAF20, YOR283W, RPS10A, RRS1, NOP58, RPL20B, SFG1, PRO2, MIP1,
VMA4, ALA1, RPA43, RPA190, YOR342C, MSC6, GDS1, VTS1, PDE2, PRT1, RPS12, MRS6, NUD1, FEX1, SAM3, SAM4, KAR9, PLC1, DIM1, DIP5, KEL3, APM1, HFI1, YAH1, RPL36B,
YPL245W, HUT1, SRP68, SUI3, RVB2, FAS2, CET1, NEW1, RPL1A, SAR1, BMS1, PUS1, NIP7, SRP72, TYW1, ETL1, RPL7B, RSA1, MRN1, RTT10, MRPL40, MEX67, CDC60, TGS1, NOP53,
KES1, RPL33A, UME1, RPL5, TBF1, HHO1, NAN1, IDI1, SSE1, ELP4, MGR2, NOG1, RPS6A, ELP3, SEN54, MOT1, RPS9A, YPL080C, RPL21B, YTA6, TIM50, ALD6, MNN9, NOP4, MET31,
EGD1, SVL3, TRM44, MET12, VTC3, RRP12, RET3, LSP1, RPA135, TIF6, SDD4, YME1, APL4, NTO1, HTS1, VMA13, TIF5, RPL43A, TAH18, NHP6A, YPR053C, ARO7, SPE3, MED1, NOT5,
TKL1, TEF1, SRP54, RPL11A, FHL1, RPC40, MRD1, PIS1, MRI1, CTR1, YLH47, SCD6, RPS23B, SPN1, TOM5, RRP9, NOC4, TIF3, MMS1, MRP2, JIP5, BSP1, SEC23, RPO26, SKI3,
RPC82, AI2, COB, COX3, ECM1, ERV46, CDC19, RBG1, FUN12, DRS2, MAK16, PMT2, CCR4, FUN30, CYS3, ERP2, SSA1, EFB1, NUP60, RFA1, SEN34, PHO11, SEA4, RPL32, MRP21,
RPL23A, YBL081W, NUP170, ILS1, RPS8A, AST1, PRS4, UBP13, PTC3, YBL055C, TOD6, SAS3, EDE1, URA7, HEK2, YBL028C, RPL19B, NCL1, RRN6, HIR1, SLA1, PDR3, UTP20, HTA2, HTB2,
HHF1, HHT1, IPP1, KAP104, OLA1, YBR027C, YPK3, CDS1, RKM3, RPL4A, HMT1, CST26, RPS11B, REB1, ORC2, TRM7, BAP2, TAT1, PFF1, ECM33, RPG1, MIS1, RPL19A, IST2, RFC5,
POL30, TRL1, ARP4, SCP160, PRY1, NET1, SMC3, UTP18, MRPL8, NUP82, TIM54, MTR4, NSP1, NUP192, HCA4, YCR024C-B, MHF2, LYS20, YDR524C-B, YAR010C, YGR027W-A, YKL068W-A, YLR264C-A, YOR293C-A, YPR158C-C,
YAL037C-A, AAP1, YML045W-A, YMR051C, YDR524W-C

RNA-seq analysis - WT vs TF Deletion (indirect evidence; PMID 37643155). Strain MEP. Condition: YPD,log: Cells were grown in YP + 2% glucose (YPD) at 30°C, 200 rpm and harvested at log phase as a young control. Genes positively regulated (112):
PHO5, FES1, PYC2, UBX7, KRR1, LEU2, SRD1, TRM8, DHH1, SAS10, EXP1, LHP1, PRP11, SIR2, RRP8, MNN10, YDR274C, SUR2, HXT3, SVF1, RMT2, SAM2, PAU10, AFG1, YND1,
MIG3, ALD5, DOT6, MET6, PRS2, MYG1, ZRT1, HXK2, STR3, PRP43, LSG1, LIF1, LEU1, RPN14, FMP48, ASK10, NOP7, ENP2, TIF4631, SDA1, MES1, BIO2, ERG11, YHR020W, NOP10,
LRP1, FUR1, CRP1, SOL3, NMD3, GND1, YHR210C, SUC2, BMT5, YVH1, DAL2, SFH5, ROQ1, URA2, MPP10, URA1, PHD1, MAK11, MET14, MMP1, SAM1, NOP56, MET17, YLR363W-A, URA4,
ERB1, ECM16, YHM2, RSN1, CAT8, NRD1, KRE33, DBP2, NOP15, TCB2, RPC34, URK1, NOP8, RIB4, MDH2, IZH4, GPD2, ARG1, SPE2, IZH2, SFM1, RKI1, GLN4, TMA16, RRS1,
GDH1, DIM1, TYW1, SUT2, TKL1, TIF3, FUI1, YBL028C, MIS1, HCA4, YPR158W-A, YPR158W-B

RNA-seq analysis - WT vs TF Deletion (indirect evidence; PMID 37643155). Strain MEP. Condition: YPGal,48h: Cells were grown in YP + 2% galactose (YPGal) at 30°C, 200 rpm and mother cells were harvested 48h after estradiol addition (added at 3h post-inoculation). Genes positively regulated (422):
VID24, RTC2, YSW1, AMN1, YSY6, SMY2, UMP1, NTC20, DUR12, PYC2, OM14, SDH8, PAF1, MIC10, YCL042W, SRO9, GRX1, AGP1, HSP30, MATALPHA2, HXT15, GDH2, NOP6, NHP2, GLE1,
RTN2, INH1, PAR32, DHH1, SAS10, STF1, YDL124W, TMA17, BUG1, YDL085C-A, BDF2, USO1, YDL057W, STP4, MRP10, GPM2, YDL012C, GCV1, MRH1, PST1, AIM7, FMP16, UBC13, KGD2, CWC15,
SDH4, ADR1, YDR222W, HTB1, HEM1, RTN1, LYS4, VHS1, YDR274C, PMP3, TIM11, SPC110, SEM1, ESF1, SDH6, COI1, SPP41, CWC21, VPS72, SNA2, RBA50, QCR7, HSP31, HPA3, SOM1,
AFG1, CYC7, MTC7, PMP2, UBC8, GCN4, SEC3, YAT2, CHZ1, EDC2, PIC2, GPP2, ICL1, DOT6, LSM4, DSE1, RSP5, SPI1, YER158C, BUR6, TMT1, AGX1, GAT1, HSP12, YFL012W,
LOC1, MIC19, AIP5, IGD1, RRT5, QCR6, HXK2, EDC1, CLG1, MIG2, COX13, COX4, YGL185C, YGL138C, GPG1, YGL108C, OLE1, MIG1, CGR1, SCW11, STF2, RME1, FMP48, YGR067C, UPF3,
MRPL25, GCD2, MEP1, TPO2, QCR9, YCH1, LSC2, SOL4, MGA1, RIE1, GND2, TNA1, SCW4, WSC4, QCR10, SOD2, TDA3, SPO13, ARG4, INM1, COX6, CUP1-2, VMA22, PCL5, HXT4,
HXT1, HXT5, DSE2, NVJ1, CSS1, GUT2, MLP2, OM45, KGD1, POG1, HOS4, VHR1, GPP1, PCL7, PKP1, APQ12, YIL014C-A, IST3, YIR016W, DAL2, LYS1, NRE1, HYR1, ACO2, PFD1,
SNA3, ROQ1, URA2, MTC1, NCA3, ASF1, APS3, LSM8, BNA1, BNA2, SFC1, JEN1, URA1, MNN4, MTR2, EBP2, PIR3, MCR1, SDH1, SDH3, SRP21, HAP4, APE1, CWP2, YNK1,
SFK1, MAE1, TFA1, GPX1, SKA1, ATP7, MIC60, GAP1, PCK1, SKG1, SDH2, TPO1, ISA1, POM33, KNS1, COX19, PUF3, DRS1, LMO1, SNF7, COX12, SHM2, BUD20, SIC1, REA1,
YPS3, PUT1, IDP2, IFH1, YLR257W, RSO55, CTS1, ATP14, YLR297W, CDA1, CDA2, IMH1, TMA10, ORM2, STP3, FBP1, COX8, URA4, MSC1, NDI1, ATP18, FPR3, COG8, CYB2, CAT2,
MIX17, BUD22, SOK2, SUB1, MCM1, MOT3, ABF2, MED11, SHH3, ADE17, NCW1, ECM16, GAT2, LDO45, DDR48, PAI3, SIP18, YMR181C, MRPL44, YHM2, ADG3, HOR7, COX7, TMA23, ZDS1,
CAT8, GPI12, GLC8, SNO2, SNZ2, THI12, KRE1, YNL190W, RHO5, YGP1, IGO1, MEP2, EAF7, FYV6, MLS1, NST1, TOM7, SUN4, AQR1, COX5A, YNL034W, HHT2, YNL018C, PBI2, RCF2,
MPP6, EGO4, LYS9, BRE5, NOP8, RIB4, RRP40, MDH2, MDY2, NDJ1, IZH4, PHM7, ATP19, GPD2, DDR2, TMC1, CYT1, NRT1, VPS21, ECM3, RGS2, LEO1, GAC1, HIS3, AIM41,
ODC2, HRK1, TPO4, CPA1, SNC2, YOR338W, YOR343C, TYE7, GDH1, YOR389W, ATP15, FUM1, GRE1, NAB3, MF(ALPHA)1, UIP4, CUP9, PRM4, NOP53, CAR1, RLM1, SKS1, CIP1, MRPS16, HAA1,
RLF2, CSR2, GLN1, NHP6A, YPR053C, ROX1, TMH18, YPR099C, ISR1, MSS18, MEP3, RRP15, ASN1, NCE102, TPO3, TDA6, GPH1, SMX3, OPT2, GDH3, BDH1, ACS1, FUN12, CCR4, YAT1,
ATG8, AST1, PRX1, MOH1, COR1, ECM13, FUI1, YBL029C-A, YBL029W, LSM2, ACH1, GRX7, YRO2, TIP1, YBR085C-A, SIP4, PRY1, PRY3, TDH1, LOH1, IRC18, COQ21, YDR210C-C, YDR261C-C, YDR524C-B,
IMP21, YER053C-A, RUF5-2, LSO2, YHR007C-A, RDN5-6, DPI8, YLR157C-A, YLR227W-A, YLR256W-A, DPA10, LSR1, SPO24, SNR32, SNR45, SRG1, YLR157W-D, WIP1, MEO1, MIN7, YCL048W-A, YHR054C-B

RNA-seq analysis - WT vs TF Deletion (indirect evidence; PMID 37643155). Strain MEP. Condition: YPGal,48h: Cells were grown in YP + 2% galactose (YPGal) at 30°C, 200 rpm and mother cells were harvested 48h after estradiol addition (added at 3h post-inoculation). Genes negatively regulated (161):
TEF2, GPX2, PHO89, MAL33, GFD2, GBP2, CIT2, CTR86, HMRA2, GIT1, EMA35, ENA5, ENA2, ENA1, MSH6, MKC7, MET32, TRP4, DXO1, NKP1, SIP1, UTP6, YHP1, SNF1, PHO8,
SAM2, GNP1, DLD3, SIT1, MAK10, TCA17, URA3, TIR1, MXR1, VHR2, RNR1, MRX1, SSA4, TOG1, EMP47, VTC2, MET10, IRC7, ZRT1, RCK1, PYC1, YGL039W, YGR035C, ORM1, MUP1,
CLB1, CLB6, ASN2, BTN2, CYS4, ARN1, SLT2, PIH1, MSC7, MTC6, ENO2, CRG1, PHO12, IMD2, SER33, TIR3, FAA3, OPT1, INO1, TIF2, VTC4, CCT8, MET3, GEA1, TAH11,
SOD1, HOM6, BAT2, FRE2, RRN3, ABF1, CUE2, DHR2, STB6, MET14, OAF3, MET1, MMP1, SSA2, PET309, XDJ1, ERG27, CPR6, HSP60, BOP2, NMD4, CTF3, ATG17, PHO84, UFO1,
IMD4, RAD52, PEX12, ASC1, PAH1, TRS130, ERG8, DFG5, ATR2, ADH6, RFA2, ERG24, MET2, FOL1, CHS1, YNL143C, INP52, POL1, YDJ1, ENB1, PPM2, MCH4, ESC8, HSP10, STI1,
EXO1, RPO31, PDR5, SOG2, SAM3, DIP5, CLN2, CET1, KAP120, HOS3, YPL080C, VTC3, IRC15, PDH1, RPA135, MRI1, DPB2, CYS3, SSA1, SWD1, URA7, HIR1, FUR4, RKM3, BAP2,
TAT1, KAR2, MIN10, YGR109W-A, YLR264C-A, YML045W, YAL037C-A, MNC1, AAP1, RUF20, RDN25-1

RNA-seq analysis - WT vs TF Deletion (indirect evidence; PMID 37643155). Strain MEP. Condition: YPD,log: Cells were grown in YP + 2% glucose (YPD) at 30°C, 200 rpm and harvested at log phase as a young control. Genes negatively regulated (86):
AGP2, ATG42, SSE2, INH1, MCD1, TVP15, SIR4, PMT7, YRF1-1, SOM1, RIP1, URA3, RNR1, RAD51, SSA4, SWI4, RPL22B, GAT1, SMC1, QCR6, MRX20, COS12, SAP4, VPS73, KSS1,
CHO2, TOS2, BNS1, YOR1, GRE3, ERP5, ARO9, SKG6, RTT107, CSS1, AXL2, AYR1, COX5B, TIR3, SSC1, CYC1, PIR1, APE1, CWP2, MSN4, PRY2, TPO1, COX17, RFU1, CDC45,
CRR1, ATG33, YRF1-4, YRF1-5, YML133C, GTR1, ATR2, DSS1, FKS3, ATP11, RFA2, TOS6, PCL1, WSC2, YNL134C, FRE7, MSH2, TOS7, ESC8, CSI2, CYT1, GSP2, CLN2, HSP82, YPL068C,
CAM1, CTR1, SCEI, RFA1, YAT1, ZTA1, HSP26, PRY1, YPR204W, YLR342W-A, YLR410W-B

RNA-seq analysis - WT vs TF Deletion (indirect evidence; PMID 37643155). Strain MEP. Condition: YPGal,log: Cells were grown in YP + 2% galactose (YPGal) at 30°C, 200 rpm and harvested at log phase as a young control. Genes negatively regulated (194):
TBS1, VHC1, SUL1, MAL33, ATG22, CIT2, TVS1, CPR4, AAD4, UGX2, COP1, IDP1, SNQ2, ENA5, ENA2, ENA1, HEM13, BAP3, SHU2, STE5, TMN2, SAN1, HEM1, CHL4, YAP6,
DIN7, PPZ2, THI74, ECM11, PHO8, GNP1, DLD3, SIT1, PRB1, SDD1, YEL025C, URA3, TIR1, ERG28, ACA1, ICP55, GET2, UBP5, YFL066C, LAM5, HAC1, ROG3, ZRT1, CHC1, POX1,
ATG1, LYS5, PCL10, PYC1, PMC1, GSC2, MUP1, MDR1, CLD1, ECL1, CHO2, RNR4, PMT6, CRM1, YHB1, MTM1, IMA1, MAL12, YRF1-3, VMR1, GUT1, SFB3, IGO2, PEX18, ROF1,
ERG9, YIL177C, CSS1, POT1, RRD1, TMA108, SEC24, RNR3, RGI2, NEO1, HSP150, GSH1, CYR1, REC107, OPI3, MOG1, SOD1, BAT2, FAT3, NNR2, SDH1, AVT3, YPK1, MNR2, PTM1,
YKR018C, TRK2, PTR2, YLL067C, YLL066C, UBI4, BPT1, IZH3, GAL2, ALT1, YLR108C, YPS1, SLS1, YLR152C, HAP1, BOP2, ECI1, SEC61, YRF1-4, YRF1-5, SUR7, CDC5, YMR007W, PLB1, STV1,
ATR2, SEC21, WSC2, ALP1, IST1, SIP3, ZWF1, LAP3, YNL143C, FAR11, YNL092W, MSK1, YNL058C, MSG5, NCE103, CIT1, ARE2, PUL3, DSE4, YNR068C, MAN2, HXT11, PLB3, TIR4, TIR2,
SHE4, TCB1, GCY1, UBP2, RUP1, GSP2, MCT1, WTM1, YPK9, MUM3, PMT3, PDR10, PYK2, GDS1, SAM3, DIP5, CLN2, CQD1, BRO1, LCL1, IRC15, PDH1, CSR2, SEC23, SGE1,
CLN3, CCR4, PSK1, SWD1, YBL113C, PKC1, HEK2, FUR4, EDS1, CHS2, YBR053C, BAP2, AAC3, KHA1, YPR204W, YHR022C-A, AAP1, YHR213W-B, YER190C-B

RNA-seq analysis - WT vs TF Deletion (indirect evidence; PMID 37643155). Strain MEP. Condition: YPGal,24h: Cells were grown in YP + 2% galactose (YPGal) at 30°C, 200 rpm and mother cells were harvested 24h after estradiol addition (added at 3h post-inoculation). Genes negatively regulated (164):
TYR1, ECM31, NGR1, GPX2, PHO89, MAL33, APA1, CIT2, YCR025C, GIT1, CDC53, MSS2, BSC1, ENA5, ENA2, ENA1, YDR042C, BAP3, FOB1, TRM82, NVJ3, ATC1, PRO1, ASP1, SVF1,
KEI1, RPN9, RMT2, PHO8, SAM2, EUG1, CAB1, DLD3, SIT1, SDD1, MAK10, URA3, NUG1, MXR1, ICP55, SER3, GLE2, PUG1, ZNF1, RPN11, SAD1, IRC5, ZRT1, RAI1, ROK1,
RCK1, YGL039W, COG7, CUL3, ERG25, GTO1, CYS4, YHB1, UPA1, MAL12, ARN1, EFM1, MUP3, OTU2, SLT2, CIC1, LIN1, NMD3, IMD2, PRM5, HPM1, CAB2, YJL213W, INO1, GSH1,
URB2, ANB1, SOD1, BAT2, FAT3, PRS1, KDX1, RPT1, NFU1, YSR3, ERG27, YLR162W, YLR179C, ECM22, BOP2, SGD1, CTF3, SIR3, ECM7, IMD4, GSF2, TRM12, RTP1, CLN1, YMR209C,
GUA1, NGL2, DYN3, FKS3, ADH6, FOL1, LAP3, YNL165W, YNL143C, MSK1, URK1, PPM2, AUS1, CYC2, RAS1, RPT5, GCY1, RUP1, SLP1, MED4, MCT1, GCD1, YTM1, MUM3, MCH5,
DIP5, CLN2, NAN1, IDI1, ELP3, RGL1, OAZ1, VTC3, PDH1, TIF5, SPE3, RPC40, MRI1, CLN3, PRS4, UBP13, GAL7, FUR4, BAP2, AAC3, SMC3, MTR4, RDN18-2, RDN25-2, TLC1,
RDN58-2, YHR175W-A, YLR156C-A, RDN37-2, TAR1, YLR154C-G, ITS1-1, AAP1, SNR30, SNR63, RDN5-1, RDN5-3, RDN18-1, RDN25-1
